A compound

Properties:
- Formula: C12H6Cl2O2
- Exact mass: 251.9745
- Mol weight: 253.0808

This compound is 9-Hydroxy-2,6-dichlorodibenzofuran.
KEGG compound C15247
Also called: 4,8-Dichloro-1-dibenzofuranol

Cross-references:
- PubChem: 17396244
- ChEBI: 79749
- NIKKAJI: J2.146.928I
